Organism: Acinetobacter baumannii (strain AYE)

Sub-pathway: N-acetyl-alpha-D-glucosamine 1-phosphate from alpha-D-glucosamine 6-phosphate (route II)
Step 2 of 2: Bifunctional protein GlmU, gene glmU (ABAYE0090), UniProt B0V9X1, EC 2.7.7.23, 2.3.1.157
  alpha-D-glucosamine 1-phosphate + acetyl-CoA = N-acetyl-alpha-D-glucosamine 1-phosphate + CoA + H(+) [RHEA:13725]
  N-acetyl-alpha-D-glucosamine 1-phosphate + UTP + H(+) = UDP-N-acetyl-alpha-D-glucosamine + diphosphate [RHEA:13509]
  Cofactors: Mg(2+)
  Location: Cytoplasm
  Evidence for the pathway: by sequence model

Sub-pathway: UDP-N-acetyl-alpha-D-glucosamine from N-acetyl-alpha-D-glucosamine 1-phosphate
Step 1 of 1: Bifunctional protein GlmU, gene glmU (ABAYE0090), UniProt B0V9X1, EC 2.7.7.23, 2.3.1.157
  alpha-D-glucosamine 1-phosphate + acetyl-CoA = N-acetyl-alpha-D-glucosamine 1-phosphate + CoA + H(+) [RHEA:13725]
  N-acetyl-alpha-D-glucosamine 1-phosphate + UTP + H(+) = UDP-N-acetyl-alpha-D-glucosamine + diphosphate [RHEA:13509]
  Cofactors: Mg(2+)
  Location: Cytoplasm
  Function: Catalyzes the last two sequential reactions in the de novo biosynthetic pathway for UDP-N-acetylglucosamine (UDP-GlcNAc). The C-terminal domain catalyzes the transfer of acetyl group from acetyl coenzyme A to glucosamine-1-phosphate (GlcN-1-P) to produce N-acetylglucosamine-1-phosphate (GlcNAc-1-P), which is converted into UDP-GlcNAc by the transfer of uridine 5-monophosphate (from uridine 5-triphosphate), a reaction catalyzed by the N-terminal domain.
  Evidence for the pathway: by sequence model

Pathway: UDP-N-acetyl-alpha-D-glucosamine biosynthesis (nucleotide-sugar biosynthesis) in Acinetobacter baumannii (strain AYE).
